MNXR203857: reaction in the MetaNetX namespace

Reaction: D-5-isobutylhydantoin (MNXM1412874) = L-5-isobutylhydantoin (MNXM1412875)
Mass and charge balanced.

The same reaction in each source database:
- Rhea 84231: D-5-isobutylhydantoin = L-5-isobutylhydantoin
